Caption: Pathway of mitochondrial dysfunction in granulosa cells from primordial follicles. Illustrative presentation of the ‘mitochondrial dysfunction’ signalling pathway (n = 30) in granulosa cells from primordial follicles. Annotated genes are heavily involved in mitochondrial energy production and free radical scavenging mechanisms (see text for details). The figure was generated based on transcripts annotated the mitochondrial dysfunction signalling pathway using Ingenuity® Pathway Analysis software. Colour intensities are based on FPKM mean values where high significance is most intensive in colour (red)
Paper: Transcripts encoding free radical scavengers in human granulosa cells from primordial and primary ovarian follicles. E. H. Ernst, et al. J Assist Reprod Genet. 2018 Oct;35(10):1787-1798. PMC6150893, F1
Pathway figure: Pathway of mitochondrial dysfunction in granulosa cells from primordial follicles
